PID
Arabidopsis thaliana, iPTMnet

Note: the organism is that of the substrates

Substrates (phosphorylation sites) (1):
- COP1 (Transducin/WD40 repeat-like superfamily protein): S20 (RLIMS-P); PMID 28584104
